4-nitrophenol degradation II

Source: MetaCyc pathway diagram

Identifier: PWY-5488

Processes:
1. 4-nitrophenol + NADH + O2 + 2 H+ => H2O + 4-nitrocatechol + NAD+
   catalysed by: 4-nitrophenol 2-monooxygenase (NpcB, NpcA); 4-nitrophenol 2-monooxygenase (4-nitrophenol hydroxylase component B, 4-nitrophenol hydroxylase component A)
2. 4-nitrocatechol + NAD(P)H + O2 => 2-hydroxy-1,4-benzoquinone + NAD(P)+ + H2O + nitrite + H+
   catalysed by: PnpA; 4-nitrophenol 2-monooxygenase (NpcB, NpcA)
3. 2-hydroxy-1,4-benzoquinone + 2 H+ + NADH => NAD+ + hydroxyquinol
   catalysed by: benzoquinone reductase (inhibited by p-chloromercuribenzoate, tiron, Zn2+, Hg2+, 5,5'-dithio-bis-2-nitrobenzoate); PnpB; hydroxybenzoquinone reductase
4. O2 + hydroxyquinol => 2 H+ + 2-maleylacetate
   catalysed by: 1,2,4-trihydroxybenzene 1,2-dioxygenase (inhibited by Hg2+, EDTA, Mg2+, Ag+, 2,2'-dipyridyl, o-phenanthroline, azide); GraB; cg1311; cg3385; NpcC; TsdC; PnpC; TftH
5. H+ + NAD(P)H + 2-maleylacetate => 3-oxoadipate + NAD(P)+
   catalysed by: maleylacetate reductase 1; TcbF; TcpD; ClcE; maleylacetate reductase; LinF; MacA; PnpE; PcpE; TftE
